L-proline biosynthesis in Hydrogenovibrio crunogenus (strain DSM 25203 / XCL-2) (Thiomicrospira crunogena)

Class: Amino-acid biosynthesis

Sub-pathway: L-glutamate 5-semialdehyde from L-glutamate
Step 1 of 2: Glutamate 5-kinase, gene proB (Tcr_0344), UniProt Q31IT3, EC 2.7.2.11
  L-glutamate + ATP = L-glutamyl 5-phosphate + ADP [RHEA:14877]
  Location: Cytoplasm
  Function: Catalyzes the transfer of a phosphate group to glutamate to form L-glutamate 5-phosphate.
  Evidence for the pathway: by sequence model
Step 2 of 2: Gamma-glutamyl phosphate reductase, gene proA (Tcr_0482), UniProt Q31IE5, EC 1.2.1.41
  L-glutamate 5-semialdehyde + phosphate + NADP(+) = L-glutamyl 5-phosphate + NADPH + H(+) [RHEA:19541]
  Location: Cytoplasm
  Evidence for the pathway: by sequence model
